LEO1 (Homo sapiens): relations recorded in Comparative Toxicogenomics Database
Pathway Commons computed the links between genes from records about chemicals. Many just mean that two genes share a chemical or a treatment in the cited papers.

LEO1 has its expression controlled by FGF2 [PMID 37664457].
LEO1 is affected by FR900359 [PMID 37730182]; N(alpha)-methyl-L-tryptophan [PMID 31054353]; Resveratrol [PMID 23557933]; aflatoxin B1 [PMID 27153756]; all-trans-retinoic acid [PMID 33167477]; aristolochic acid A [PMID 33212167]; benzo[a]pyrene diol epoxide I [PMID 19150397]; bisphenol A [PMID 33376534]; caffeine [PMID 35688186]; copper(II) sulfate [PMID 19549813]; coumarin [PMID 35688186]; cyclosporin A [PMID 20106945]; dicrotophos [PMID 28302478]; doxorubicin [PMID 29803840]; hexadecanoic acid [PMID 28073184]; hydrogen peroxide [PMID 20044591]; ivermectin [PMID 32959892]; menadione [PMID 20044591]; methyl methanesulfonate [PMID 23649840]; nickel atom [PMID 25583101]; potassium dichromate [PMID 23718831]; silicon dioxide [PMID 34973136]; thapsigargin [PMID 22378314]; titanium dioxide [PMID 34973136]; tunicamycin [PMID 22378314].
LEO1 is affected by valproic acid [PMID 25979313].